# Homer scaffold proteins
Organism: Homo sapiens
Source: HGNC, mainclass

Members (3):
HOMER1, HOMER2, HOMER3